Reaction: a medium-chain 2-methyl fatty acyl-CoA (MNXM1134497) + an oxidized electron-transfer flavoprotein (MNXM53428) = a medium-chain (2E)-2-methyl-2-enoyl-CoA (MNXM1134498) + a reduced electron-transfer flavoprotein (MNXM2229)
Not balanced or not checked.
Compounds:
- a medium-chain 2-methyl fatty acyl-CoA (MNXM1134497; metacycM:Medium-Chain-2-Me-Fatty-Acyl-CoA), C28H43N7O17P3S*, charge -4, SMILES [*]CCCCC(C)C(=O)SCCNC(=O)CCNC(=O)[C@H](O)C(C)(C)COP(=O)([O-])OP(=O)([O-])OC[C@H]1O[C@@H](N2C=NC3=C2N=CN=C3N)[C@H](O)[C@@H]1OP(=O)([O-])[O-]
- an oxidized electron-transfer flavoprotein (MNXM53428; metacycM:ETF-Oxidized), C13H10N4O2*, charge -1, SMILES [*]CN1C2=CC(C)=C(C)C=C2N=C2C(=O)[N-]C(=O)N=C21
- a medium-chain (2E)-2-methyl-2-enoyl-CoA (MNXM1134498; metacycM:Medium-Chain-2-Methyl-2E-enoyl-CoA), C28H41N7O17P3S*, charge -4, SMILES [*]CCC/C=C(\C)C(=O)SCCNC(=O)CCNC(=O)[C@H](O)C(C)(C)COP(=O)([O-])OP(=O)([O-])OC[C@H]1O[C@@H](N2C=NC3=C2N=CN=C3N)[C@H](O)[C@@H]1OP(=O)([O-])[O-]
- a reduced electron-transfer flavoprotein (MNXM2229; metacycM:ETF-Reduced), C13H13N4O2*, charge 0, SMILES [*]CN1C2=C(C=C(C)C(C)=C2)NC2=C1NC(=O)NC2=O

The same reaction in each source database:
- MetaCyc: a medium-chain 2-methyl fatty acyl-CoA + an oxidized electron-transfer flavoprotein + H+ => a medium-chain (2E)-2-methyl-2-enoyl-CoA + a reduced electron-transfer flavoprotein

Names: medium-chain acyl-CoA dehydrogenase
EC numbers: 1.3.8.7 (medium-chain acyl-CoA dehydrogenase)
Source identifiers: MetaCyc RXN-21775
MetaNetX MNXR193404
